Left side:
- scyllo-inositol 1-phosphate [scyllo-inositol 1-phosphate(2−)]: CHEBI:232087; formula C6H11O9P, charge -2; SMILES O=P([O-])([O-])O[C@H]1[C@H](O)[C@@H](O)[C@H](O)[C@@H](O)[C@@H]1O
- H2O [water]: CHEBI:15377; formula H2O, charge 0; SMILES O
Right side:
- scyllo-inositol: CHEBI:10642; formula C6H12O6, charge 0; SMILES O[C@H]1[C@H](O)[C@@H](O)[C@H](O)[C@@H](O)[C@@H]1O
- phosphate [hydrogenphosphate]: CHEBI:43474; formula HO4P, charge -2; SMILES O=P([O-])([O-])O
Reaction SMILES (left to right): O=P([O-])([O-])O[C@H]1[C@H](O)[C@@H](O)[C@H](O)[C@@H](O)[C@@H]1O.[H]O[H]>>O[C@H]1[C@H](O)[C@@H](O)[C@H](O)[C@@H](O)[C@@H]1O.O=P([O-])([O-])O
Status: approved, chemically balanced.

Enzymes curated in Swiss-Prot (7 proteins, 7 organisms):
- Homo sapiens (Human): IMPA1, Inositol monophosphatase 1 (P29218; physiological direction left-to-right; experimental; PMID:17068342)
- Bos taurus (Bovine): IMPA1, Inositol monophosphatase 1 (P20456; physiological direction left-to-right; by similarity)
- Mus musculus (Mouse): Impa1, Inositol monophosphatase 1 (O55023; physiological direction left-to-right; by similarity)
- Pongo abelii (Sumatran orangutan) (Pongo pygmaeus abelii): IMPA1, Inositol monophosphatase 1 (Q5R4X0; physiological direction left-to-right; by similarity)
- Rattus norvegicus (Rat): Impa1, Inositol monophosphatase 1 (P97697; physiological direction left-to-right; by similarity)
- Sus scrofa (Pig): IMPA1, Inositol monophosphatase 1 (O77591; physiological direction left-to-right; by similarity)
- Xenopus laevis (African clawed frog): impa1, Inositol monophosphatase 1 (P29219; physiological direction left-to-right; by similarity)

Literature: PMID:17068342

These participants make up RHEA:82131: scyllo-inositol 1-phosphate + H2O = scyllo-inositol + phosphate
